iAM_Pb448: N-Glycan biosynthesis
Organism: Plasmodium berghei
1 reaction and 1 gene.
The model file names no subsystems; reactions are grouped by the subsystem or pathway that their identifiers have in BiGG, VMH, KEGG or MetaCyc, so a group may be only a fragment of its pathway.

1. Trans,trans,cis-geranylgeranyl diphosphate synthase, EC 2.5.1.-
   Farnesyl diphosphate + Isopentenyl diphosphate -> Diphosphate + Trans,trans,cis-Geranylgeranyl diphosphate  (cytosol)
   Genes: PBANKA_090160